# (LQui3NAc)2 (QuiNAc)1 (*)2
KEGG glycan G12187

Properties:
Composition: (LQui3NAc)2 (QuiNAc)1 (*)2

Cross-references:
CCSD
GlyTouCan: G94318SS
